One subsystem of Berzins2022 - Crypthecodinium cohnii medium scale model (BioModels MODEL2112300001), a genome-scale metabolic model of Crypthecodinium cohnii: 6 reactions.

1. Glycerol-3-phosphate dehydrogenase (FAD), EC 1.1.5.3
   FAD + sn-Glycerol 3-phosphate <-> Glycerone phosphate + FADH2  (cytoplasm)
   Note: Included by getKEGGModelForOrganism (using HMMs)

2. S-Adenosyl-L-methionine:ethanolamine-phosphate N-methyltransferase Glycerophospholipid metabolism EC:2.1.1.103
   S-Adenosyl-L-methionine + Ethanolamine phosphate -> S-Adenosyl-L-homocysteine + N-Methylethanolamine phosphate  (cytoplasm)
   Note: Included by getKEGGModelForOrganism (using HMMs)

3. S-Adenosyl-L-methionine:methylethanolamine phosphate N-methyltransferase Glycerophospholipid metabolism EC:2.1.1.103
   S-Adenosyl-L-methionine + N-Methylethanolamine phosphate -> S-Adenosyl-L-homocysteine + Phosphodimethylethanolamine  (cytoplasm)
   Note: Included by getKEGGModelForOrganism (using HMMs)

4. S-Adenosyl-L-methionine:phosphodimethylethanolamine N-methyltransferase Glycerophospholipid metabolism EC:2.1.1.103
   S-Adenosyl-L-methionine + Phosphodimethylethanolamine -> S-Adenosyl-L-homocysteine + Choline phosphate  (cytoplasm)
   Note: Included by getKEGGModelForOrganism (using HMMs)

5. RE3511, EC 2.1.1.16, 2.1.1.71
   S-Adenosyl-L-methionine + Phosphatidyl-N-dimethylethanolamine <-> S-Adenosyl-L-homocysteine + Phosphatidylcholine  (cytoplasm)
   Note: Included by getKEGGModelForOrganism (using HMMs)

6. RE0066, EC 2.1.1.16, 2.1.1.71
   S-Adenosyl-L-methionine + Phosphatidyl-N-methylethanolamine <-> S-Adenosyl-L-homocysteine + Phosphatidyl-N-dimethylethanolamine  (cytoplasm)
   Note: Included by getKEGGModelForOrganism (using HMMs)

Subsystem: Glycerophospholipid metabolism